nitrogen fixation II (flavodoxin) (MetaCyc pathway; reactions matched in BKMS-react)

- nitrogenase (flavodoxin) (EC 1.19.6.1): 4 reduced flavodoxin + 2 H+ + N2 + 16 ATP + 16 H2O = 4 oxidized flavodoxin + 2 NH4+ + H2 + 16 ADP + 16 phosphate
   note: multi-step reaction (similar to R05185); natural substrates, multi-step reaction, generic
   ids: KEGG R05186; MetaCyc NITROGENASE-FLAVODOXIN-RXN; BRENDA BR40513
Gene names in square brackets are Swiss-Prot proteins with that EC number.